Gardneral
KEGG compound C12072

Properties:
Formula: C20H22N2O2
Exact mass: 322.1681
Mol weight: 322.40

Cross-references:
PubChem: 14224
ChEBI: 29586
J-GLOBAL: J2.780.208G
